Organism: Homo sapiens
Source: TopDB, topology

Members (6):
- C8A, C8B, C9, GSDMD, TOMM40, VDAC1

Category: Periplasm